CPD-10464 (cpd22691) in ModelSEED biochemistry

formula C44H64N4O33R2, charge -4; SMILES *O[C@H](CO)[C@@H](O)[C@@H]1O[C@@](O[C@H](CO)[C@@H](O)[C@@H]2O[C@@](O[C@H](CO)[C@@H](O)[C@@H]3O[C@@](O[C@H](CO)[C@@H](O)[C@@H]4O[C@@](O*)(C(=O)[O-])C[C@H](O)[C@H]4NC(C)=O)(C(=O)[O-])C[C@H](O)[C@H]3NC(C)=O)(C(=O)[O-])C[C@H](O)[C@H]2NC(C)=O)(C(=O)[O-])C[C@H](O)[C@H]1NC(C)=O

Synonyms: an alpha 2,8-linked polymer of sialate; an alpha 2,8-linked polysialic acid

MetaCyc CPD-10464

Consumed in:
- Acetyl-CoA + CPD-10464 <=> CoA + CPD-10465 (rxn20604, EC 2.3.1.136)
- Acetyl-CoA + CPD-10464 <=> CoA + O9-acetyl-polysialic-acid (rxn42495, EC 2.3.1.136)